SRBD1 (Homo sapiens): relations recorded in Comparative Toxicogenomics Database
This database curates links between chemicals and genes. Its gene-to-gene pairs are inferred by rule, often only because both genes are linked to the same chemical, so the cited papers may not show a direct effect.

SRBD1 has its state changed by AQP7 [PMID 11972053, 32406909]; AQP9 [PMID 11972053, 19341753, 32406909]; AS3MT [PMID 28537708, 32406909]; CTSL [PMID 23968587, 32406909]; GSTO1 [PMID 16930657, 32406909]; OGA; PNP [PMID 12928150, 19248796, 32406909]; SLCO1B1 [PMID 16479312, 32406909].
SRBD1 is affected by (-)-epigallocatechin 3-gallate [PMID 22079256]; 2-methylcholine [PMID 21179406]; FR900359 [PMID 37730182]; all-trans-retinoic acid [PMID 33167477]; arsenite(3-) [PMID 32406909]; benzo[a]pyrene [PMID 20106945, 21632981, 27901495]; benzo[a]pyrene diol epoxide I [PMID 19150397]; cadmium atom [PMID 35301059]; caffeine [PMID 35688186]; cisplatin [PMID 19561079]; cyclosporin A [PMID 25562108]; entinostat [PMID 27188386]; enzyme inhibitor [PMID 23301498]; paracetamol [PMID 29067470]; potassium chromate [PMID 22079256]; ribonucleotide; sunitinib [PMID 31533062]; urethane [PMID 28818685]; valproic acid [PMID 25979313].
SRBD1 is in a complex with G3BP1.